Organism: Rattus norvegicus
Assembly: Heterodimer

Components:
1. Pmaip1 (Phorbol-12-myristate-13-acetate-induced protein 1, UniProt Q5U777), 1 copy
2. Mcl1 (Induced myeloid leukemia cell differentiation protein Mcl-1 homolog, UniProt Q9Z1P3), 1 copy

Evidence: biological system reconstruction evidence based on orthology evidence used in manual assertion (ECO:0005544)
References: PMID 25618543, PMID 14634621

Complex: MCL1:PMAIP1 complex
Complex Portal accession: CPX-306
Also called: MCL1:NOXA complex

Pro-apoptotic complex. BH3 domain-containing PMAIP1 interacts with and inhibits anti-apoptotic MCL-1.

Gene Ontology: Bcl-2 family protein complex (GO:0097136); positive regulation of apoptotic process (GO:0043065)